WP1066
Homo sapiens, Comparative Toxicogenomics Database, MeSH C519885

WP1066 results in decreased phosphorylation of protein:
- AKT1, JAK2, STAT3, STAT5B (PMID 18056455)
- MAPK1, MAPK3 (PMID 18245540)

WP1066 results in increased activity of protein:
- CASP3 (PMID 18245540)

WP1066 results in increased degradation of protein:
- JAK2 (PMID 18056455)

WP1066 results in increased cleavage of protein:
- PARP1 (PMID 18056455)

WP1066 results in decreased expression of protein:
- PSMB5 (PMID 24627483)

Interactions in context:
- WP1066 results in increased cleavage of and results in increased activity of CASP3 protein (PMID 18056455)
- WP1066 inhibits the reaction [3,4,5,3',4'-pentachlorobiphenyl results in decreased expression of CDH1 mRNA] (PMID 28284859)
- WP1066 inhibits the reaction [DDT results in decreased expression of CDH1 mRNA] (PMID 24820114)
- WP1066 inhibits the reaction [3,4,5,3',4'-pentachlorobiphenyl results in increased expression of CDH2 mRNA] (PMID 28284859)
- WP1066 inhibits the reaction [DDT results in increased expression of CDH2 mRNA] (PMID 24820114)
- WP1066 inhibits the reaction [EGF protein results in increased expression of PSMB5 protein] (PMID 24627483)
- WP1066 inhibits the reaction [EGF protein results in increased phosphorylation of STAT3 protein] (PMID 24627483)
- WP1066 inhibits the reaction [[lysophosphatidic acid co-treated with KITLG protein co-treated with EPO protein] results in increased expression of TFRC protein] (PMID 21915944)
- WP1066 inhibits the reaction [DDT results in increased expression of ITGB1 mRNA] (PMID 24820114)
- WP1066 inhibits the reaction [3,4,5,3',4'-pentachlorobiphenyl results in increased expression of STAT3 protein modified form] (PMID 28284859)
- WP1066 inhibits the reaction [DDT results in increased phosphorylation of STAT3 protein] (PMID 24820114)
- WP1066 inhibits the reaction [3,4,5,3',4'-pentachlorobiphenyl results in increased expression of VIM mRNA] (PMID 28284859)

Effects on cell and tissue processes:
- WP1066 inhibits the reaction [[lysophosphatidic acid co-treated with KITLG protein co-treated with EPO protein] results in increased erythrocyte differentiation], in Erythroblasts, Cells, Cultured (PMID 21915944)
- WP1066 inhibits the reaction [3,4,5,3',4'-pentachlorobiphenyl results in increased positive regulation of epithelial to mesenchymal transition], in Hepatocytes, Cell Line, Tumor (PMID 28284859)
